Relations of Homo sapiens DHRS3 in HumanCyc, through Pathway Commons
These relations were computed from reaction records, so a cited paper may support only one of the underlying steps.

DHRS3 catalyses a step that follows the step catalysed by ABCA4 [PMID 9490294, 9705317, 10075733, 11123914, 11245473, 12036956 and 4 more].
DHRS3 catalyses a step that precedes the step catalysed by RBP4 [PMID 2444024, 9705317].